Autosomal recessive hypophosphatemic vitamin D refractory rickets
Organism: Homo sapiens
Source: DisGeNet, disease

Members (2):
DMP1, ENPP1